Caption: Changes to GSH detoxification and the PPP secondary to opioid treatment. GSH detoxification is a vital cellular process involved in the neutralization of reactive oxygen compounds and maintenance of redox balance. Opioids were found to impact this pathway by influencing GSH levels and the activity of GSH-related enzymes, such as GPx and glutathione-S-transferase. Studies suggest that chronic opioid use can lead to a decrease in GSH levels and impair the efficiency of GSH detoxification, potentially contributing to oxidative stress and cellular damage. To indicate the directionality of change in metabolite or protein levels, brackets preceding the study authorship are used. The accompanying figure illustrates the alterations induced by morphine treatment, with the exception of those marked with a “#” signifying changes attributable to midazolam and propofol, or a “*” signifying changes resulting from dexmedetomidine administration. HK—hexokinase; GK—glucokinase; G6PDH—glucose-6-phosphate dehydrogenase; GSH—glutathione (reduced form); GSSG—glutathione disulfide (oxidized form); GPx—glutathione peroxidase; GR—glutathione reductase; NADPH—nicotinamide adenine dinucleotide phosphate (reduced form); NADP+—nicotinamide adenine dinucleotide phosphate (oxidized form); GNL—gluconolactonase; 6PGD—6-Phosphogluconate dehydrogenase; R5PI—ribose-5-phosphate isomerase; R5P3E—ribose-5-phosphate-3-epimerase; TK—transketolase; TAL—transaldolase [,,,,,,,,,].
Paper: Impact of Opioids on Cellular Metabolism: Implications for Metabolic Pathways Involved in Cancer. Doorsa Tarazi, et al. Pharmaceutics. 2023 Sep;15(9):2225. PMC10534826, F4
Pathway figure: Impact of Opioids on Cellular Metabolism: Implications for Metabolic Pathways Involved in Cancer
